MNXR201887: reaction in the MetaNetX namespace

Reaction: holo-[peptidyl-carrier protein] + beta-alanyl-5'-AMP = beta-alanyl-[peptidyl-carrier protein] + AMP
Not balanced or not checked.
Compounds:
- holo-[peptidyl-carrier protein] (MNXM1090317; rheaG:11480)
- beta-alanyl-5'-AMP (MNXM1377966; chebi:192795), C13H19N6O8P, charge 0, SMILES NC1=NC=NC2=C1N=CN2[C@@H]1O[C@H](COP(=O)([O-])OC(=O)CC[NH3+])[C@@H](O)[C@H]1O
- beta-alanyl-[peptidyl-carrier protein] (MNXM1563381; rheaG:18218)
- AMP (MNXM728294; chebi:456215), C10H12N5O7P, charge -2, SMILES NC1=NC=NC2=C1N=CN2[C@@H]1O[C@H](COP(=O)([O-])[O-])[C@@H](O)[C@H]1O

The same reaction in each source database:
- Rhea 73343: beta-alanyl-5'-AMP + holo-[peptidyl-carrier protein] = beta-alanyl-[peptidyl-carrier protein] + AMP + H(+)
